An enzyme

## Reaction
* UDP-alpha-D-glucose = UDP-4-dehydro-6-deoxy-alpha-D-glucose + H2O

## Reactions in KEGG
* UDP-glucose <=> UDP-4-dehydro-6-deoxy-D-glucose + H2O (R00293)

## Substrates
* UDP-alpha-D-glucose

## Products
* UDP-4-dehydro-6-deoxy-alpha-D-glucose; H2O

## Pathways
* O-Antigen nucleotide sugar biosynthesis (map00541)
* Metabolic pathways (map01100)

The enzyme described above: UDP-glucose 4,6-dehydratase
EC 4.2.1.76
Class: Lyases > Carbon-oxygen lyases > Hydro-lyases
Systematic name: UDP-alpha-D-glucose 4,6-hydro-lyase (UDP-4-dehydro-6-deoxy-alpha-D-glucose-forming)
Also called: UDP-D-glucose-4,6-hydrolyase; UDP-D-glucose oxidoreductase; UDP-glucose 4,6-hydro-lyase

## Orthologs
* UDP-glucose 4,6-dehydratase (RHM, K12450): Arabidopsis MUM4, RHM1, RHM3

## History
* EC 4.2.1.76 created 1984

## References
* Kamsteeg J et al. The formation of UDP-L-rhamnose from UDP-D-glucose by an enzyme preparation of red campion (Silene dioica (L) Clairv) leaves. FEBS Lett 91:281-4 (1978) PMID:680134
